SynGO synapse annotation of Gabra2
Organism: Mus musculus
Type: Gene Ontology causal activity model
Rationale: Fig.2: "Immunogold labeling of the δ and α2 subunits of the GABAA receptor. ... In contrast, immunogold labeling for the α2 subunit was observed directly at symmetric synapses (E, F, solid arrowheads).". Experimental description: - "Tissue preparation for microscopy. Mice were deeply anesthetized with sodium..."
Gene products: Gabra2

Annotated activities:
1. activity of Gabra2 [PMID 14627650]
   occurs in: postsynaptic specialization membrane (part of GABA-ergic synapse (part of hippocampal formation)) [PMID 14627650]